arachidonyltrifluoromethane
Bos taurus, Comparative Toxicogenomics Database, MeSH C081565

Interactions in context:
- arachidonyltrifluoromethane inhibits the reaction [tert-Butylhydroperoxide results in increased activity of PLA2G4A protein] (PMID 16291515)
